MNXR157845: Glycine Transport by B0At3

Reaction: Na(+) (MNXM27) [side 1] + glycine (MNXM29) [side 1] + chloride (MNXM735978) [side 1] = Na(+) (MNXM27) [side 2] + glycine (MNXM29) [side 2] + chloride (MNXM735978) [side 2]
Mass and charge balanced. Transport between compartments.
Compounds:
- Na(+) (MNXM27; chebi:29101), Na, charge 1, SMILES [Na+]
- glycine (MNXM29; chebi:57305), C2H5NO2, charge 0, SMILES [NH3+]CC(=O)[O-]
- chloride (MNXM735978; chebi:17996), Cl, charge -1, SMILES [Cl-]

The same reaction in each source database:
- BiGG GLYB0AT3tc (Glycine Transport by B0At3): Chloride [cytosol] + Glycine [cytosol] + Sodium [cytosol] = Chloride [extracellular] + Glycine [extracellular] + Sodium [extracellular]
- VMH GLYB0AT3tc: Sodium [extracellular] + Glycine [extracellular] + Chloride [extracellular] => Sodium [cytosol] + Glycine [cytosol] + Chloride [cytosol]
